Possible Homo sapiens genes, matched automatically to the figure's text: FOS, NFATC4, JUND, FOSL1, STAT3, FOSB, NFAT5, NFATC2, NFATC3, JUN, IL6, NFATC1, FOSL2, JUNB

Caption: Schema of miR-19a-3p regulated Fra-1 gene pathway. miR-19a-3p, which regulates TAMs in the breast tumor microenvironment, is able to regulate the phenotype of TAMs by targeting the Fra-1 gene and other genes in its downstream signaling pathway. IL-6 activates M2 polarization-related signal pathways of TAMs by inhibiting miR-19a-3p expression. The downregulation of miR-19a-3p expression in TAMs is likely due to TME induction, which promotes transformation of M1 to M2 and results in the enhancement of migration and invasion of breast cancer cells
Paper: Expression signatures and roles of microRNAs in inflammatory breast cancer. Yihang Qi, et al. Cancer Cell Int. 2019;19:23. PMC6357482, F4
Pathway figure: Schema of miR-19a-3p regulated Fra-1 gene pathway
